EC 4.2.3.65: zingiberene synthase (BRENDA)
Reaction: (2E,6E)-farnesyl diphosphate = zingiberene + diphosphate
Class: Lyases > Carbon-oxygen lyases > Acting on phosphates
Synonyms: Os08g07100, TPS1, Zis

Protein in Sorghum bicolor: TPS1 (C5YHH7) (putative) [Zhuang 2012]
Substrates and products in Sorghum bicolor: (E,E)-farnesyl diphosphate -> zingiberene + diphosphate (product: products of Sorghum bicolor Tps1 gene product are 1.4% 7-epi-sesquithujene, 0.5% (E)-alpha-bergamotene, 1.0% sesquiabinene A, 2.7% (E)-beta-farnesene, 61.4% zingiberene, 5.2% beta-bisabolene, 27.8% beta-sesquiphellandrene) [Zhuang 2012]; in addition to using farnesyl diphosphate, Tps1 accepts geranyl diphosphate as a substrate. Myrcene, limonene and alpha-terpinolene are the major products for geranyl diphosphate substrate [Zhuang 2012]
Expression in Sorghum bicolor: up-regulated (expression is induced after caterpillar-damage to the plant) [Zhuang 2012]
Variants in Sorghum bicolor: L401V (products are 0.4% 7-epi-sesquithujene, 0.7% (E)-alpha-bergamotene, 1.5% sesquiabinene A, 6.2% (E)-beta-farnesene, 0% gamma-curcumene, 8.4% zingiberene, 9.5% beta-bisabolene, 73.3% beta-sesquiphellandrene) [Zhuang 2012]; L401V/V435S (products 1.3% 7-epi-sesquithujene, 0% (E)-alpha-bergamotene, 2.1% sesquiabinene A, 17.6% (E)-beta-farnesene, 0% gamma-curcumene, 5.8% zingiberene, 30.6% beta-bisabolene, 42.6% beta-sesquiphellandrene) [Zhuang 2012]; V435S (products are 2.2% 7-epi-sesquithujene, 0% (E)-alpha-bergamotene, 1.7% sesquiabinene A, 5% (E)-beta-farnesene, 0% gamma-curcumene, 17.8% zingiberene, 32.3% beta-bisabolene, 41% beta-sesquiphellandrene) [Zhuang 2012]; Y369S (products are 1.1% 7-epi-sesquithujene, 0.7% (E)-alpha-bergamotene, 1.3% sesquiabinene A, 48.4% (E)-beta-farnesene, 0.4% gamma-curcumene, 44.8% zingiberene, 1.3% beta-bisabolene, 2.0% beta-sesquiphellandrene) [Zhuang 2012]; Y369S /V435S (products are 2.5% 7-epi-sesquithujene, 2.9% (E)-alpha-bergamotene, 3.8% sesquiabinene A, 29.6% (E)-beta-farnesene, 0% gamma-curcumene, 18.6% zingiberene, 17.9% beta-bisabolene, 24.7% beta-sesquiphellandrene) [Zhuang 2012]; Y369S/L401V (products are 2.0% 7-epi-sesquithujene, 11.4% (E)-alpha-bergamotene, 17.6% sesquiabinene A, 29.6% (E)-beta-farnesene, 4.9% gamma-curcumene, 8.2% zingiberene, 6.3% beta-bisabolene, 20% beta-sesquiphellandrene) [Zhuang 2012]; Y369S/L401V/V435S (products are 2.0% 7-epi-sesquithujene, 6.2% (E)-alpha-bergamotene, 10.1% sesquiabinene A, 36.6% (E)-beta-farnesene, 0% gamma-curcumene, 8.2% zingiberene, 12.6% beta-bisabolene, 24.3% beta-sesquiphellandrene) [Zhuang 2012]
Crystal structure in Sorghum bicolor: modeling of three-dimensional structure, based on crystal structure of the 5-epi-aristolochene synthase from tobacco [Zhuang 2012]
Cloning in Sorghum bicolor: expression in Escherichia coli [Zhuang 2012]
Names used in Sorghum bicolor: TPS1 [Zhuang 2012]

Protein in Oryza sativa: Q0J7R9 [Zhuang 2012]
Substrates and products in Oryza sativa: (2E,6E)-farnesyl diphosphate -> zingiberene + diphosphate (product: products of Oryza sativa Os08g07100 gene product are 2.5% 7-epi-sesquithujene, 5.7% (E)-alpha-betgamotene, 5.7% sesquiabinene A, 11.9% (E)-beta-farnesene, 1.5% gamma-curcumene, 30.1% zingiberene, 12.3% beta-bisabolene, 19.1% beta-sesquiphellandrene, 11.2% (E)-gamma-bisabolene) [Zhuang 2012]
Variants in Oryza sativa: L405V (products are 1.9% 7-epi-sesquithujene, 8.1% (E)-alpha-betgamotene, 8.9% sesquiabinene A, 23.9% (E)-beta-farnesene, 0% gamma-curcumene, 9.7% zingiberene, 12.0% beta-bisabolene, 26.6% beta-sesquiphellandrene, 8.9% (E)-gamma-bisabolene) [Zhuang 2012]; L405V/Y373S (products are 1.2% 7-epi-sesquithujene, 23.6% (E)-alpha-betgamotene, 17.7% sesquiabinene A, 53.0% (E)-beta-farnesene, 0% gamma-curcumene, 0.6% zingiberene, 1.3% beta-bisabolene, 2.6% beta-sesquiphellandrene, 0% (E)-gamma-bisabolene) [Zhuang 2012]; Y373S (products are 7.6% 7-epi-sesquithujene, 24.8% (E)-alpha-betgamotene, 18.2% sesquiabinene A, 38.5% (E)-beta-farnesene, 0% gamma-curcumene, 4.7% zingiberene, 2.5% beta-bisabolene, 3.7% beta-sesquiphellandrene, 0% (E)-gamma-bisabolene) [Zhuang 2012]
Names used in Oryza sativa: Os08g07100 [Zhuang 2012]

Protein in Ocimum basilicum: ZIS (Q5SBP4) [Davidovich-Rikanati 2008]
Localisation in Ocimum basilicum: cytosol [Davidovich-Rikanati 2008]
Variants in Ocimum basilicum: recombinant ZIS overexpressed in Escherichia coli catalyzes the formation of the monoterpenes alpha-thujene, alpha-pinene, beta-phellandrene and gamma-terpinene from geranyl diphosphate. Transgenic tomato fruits overexpressing ZIS under the control of the fruit ripening-specific tomato polygalacturonase promoter accumulate high levels of alpha-zingiberene and other sesquiterpenes, such as alpha-bergamotene, 7-epi-sesquithujene, beta-bisabolene and beta-curcumene. The ZIS-transgenic fruits also produce monoterpenes, such as alpha-thujene, alpha-pinene, beta-phellandrene and gamma-terpinene, which are either not detected or are found only in minute concentrations in control fruits [Davidovich-Rikanati 2008]
Application in Ocimum basilicum: agriculture (transgenic tomato fruits overexpressing ZIS under the control of the fruit ripening-specific tomato polygalacturonase promoter accumulate high levels of alpha-zingiberene and other sesquiterpenes, such as alpha-bergamotene, 7-epi-sesquithujene, beta-bisabolene and beta-curcumene. The ZIS-transgenic fruits also produce monoterpenes, such as alpha-thujene, alpha-pinene, beta-phellandrene and gamma-terpinene, which are either not detected or are found only in minute concentrations in control fruits. The phenotype of the ZIS-transgenic tomatoes is the same as that for wild-type tomatoes, with regard to plant vigor and shape, but transgenic plants exhibit a small decrease in lycopene content) [Davidovich-Rikanati 2008]
Names used in Ocimum basilicum: Zis [Davidovich-Rikanati 2008]

References:
[Davidovich-Rikanati 2008] Davidovich-Rikanati, R.; Lewinsohn, E.; Bar, E.; Iijima, Y.; Pichersky, E.; Sitrit, Y. Overexpression of the lemon basil alpha-zingiberene synthase gene increases both mono- and sesquiterpene contents in tomato fruit (2008), Plant J., 56, 228-238.
[Zhuang 2012] Zhuang, X.; Koellner, T.G.; Zhao, N.; Li, G.; Jiang, Y.; Zhu, L.; Ma, J.; Degenhardt, J.; Chen, F. Dynamic evolution of herbivore-induced sesquiterpene biosynthesis in Sorghum and related grass crops (2012), Plant J., 69, 70-80.